Pathway: sphingolipid metabolism
Organism: Caulobacter vibrioides (strain NA1000 / CB15N) (Caulobacter crescentus)

Class: Lipid metabolism

Member: Probable acyl carrier protein CCNA_01221, gene CCNA_01221, UniProt A0A0H3C7L7
  Function: Involved in de novo bacterial ceramide synthesis.
  Evidence for the pathway: curator inference
Member: Putative acyl-CoA synthetase CCNA_01223, gene CCNA_01223, UniProt A0A0H3C605, EC 6.2.1.-
  Function: Involved in de novo bacterial ceramide synthesis.
  Evidence for the pathway: curator inference
Member: Bacterial ceramide synthase, gene bcerS (CCNA_01212), UniProt A0A0H3C8X0, EC 2.3.1.-
  3-oxosphinganine + a fatty acyl-CoA => N-acyl-3-oxosphinganine + CoA + H(+) [RHEA:70359] PMID:34969973
  3-oxosphinganine + tetradecanoyl-CoA => N-tetradecanoyl-3-oxosphinganine + CoA + H(+) [RHEA:70379] PMID:34969973
  3-oxosphinganine + hexadecanoyl-CoA => N-hexadecanoyl-3-oxosphinganine + CoA + H(+) [RHEA:70383] PMID:34969973
  3-oxosphinganine + (9Z)-hexadecenoyl-CoA => N-(9Z-hexadecenoyl)-3-oxosphinganine + CoA + H(+) [RHEA:70403] PMID:34969973
  3-oxosphinganine + octanoyl-CoA => N-octanoyl-3-oxosphinganine + CoA + H(+) [RHEA:70367] PMID:34969973
  3-oxosphinganine + decanoyl-CoA => N-decanoyl-3-oxosphinganine + CoA + H(+) [RHEA:70371] PMID:34969973
  3-oxosphinganine + dodecanoyl-CoA => N-dodecanoyl-3-oxosphinganine + CoA + H(+) [RHEA:70375] PMID:34969973
  3-oxosphinganine + octadecanoyl-CoA => N-octadecanoyl-3-oxosphinganine + CoA + H(+) [RHEA:70387] PMID:34969973
  3-oxosphinganine + eicosanoyl-CoA => N-eicosanoyl-3-oxosphinganine + CoA + H(+) [RHEA:70391] PMID:34969973
  3-oxosphinganine + docosanoyl-CoA => N-docosanoyl-3-ketodihydrosphingosine + CoA + H(+) [RHEA:70395] PMID:34969973
  3-oxosphinganine + tetracosanoyl-CoA => N-tetracosanoyl-3-oxosphinganine + CoA + H(+) [RHEA:70399] PMID:34969973
  Location: Cytoplasm
  Evidence for the pathway: curator inference
Member: Ceramide hydroxylase, gene cerH (CCNA_00202), UniProt A0A0H3C677
  Location: Cell inner membrane; Multi-pass membrane protein
  Function: Involved in de novo bacterial ceramide synthesis.
  Evidence for the pathway: curator inference
Member: Ceramide reductase, gene cerR (CCNA_01222), UniProt A0A0H3C8X7, EC 1.-.-.-
  N-acyl-3-oxosphinganine + NADH + H(+) => an N-acylsphinganine + NAD(+) [RHEA:70527] PMID:34969973
  Location: Periplasm
  Evidence for the pathway: curator inference
Member: Serine palmitoyltransferase, gene spt (CCNA_01220), UniProt A0A0H3C7E9, EC 2.3.1.50
  L-serine + hexadecanoyl-CoA + H(+) => 3-oxosphinganine + CO2 + CoA [RHEA:14761] PMID:34969973
  Cofactors: pyridoxal 5'-phosphate
  Location: Cytoplasm
  Function: Involved in de novo bacterial ceramide synthesis (PubMed:33063925, PubMed:34969973). Catalyzes the condensation of L-serine with palmitoyl-CoA (hexadecanoyl-CoA) to produce 3-oxosphinganine (PubMed:34969973). Can also condense serine and C16:1-CoA, but shows a preference for palmitoyl-CoA (PubMed:34969973).
  Evidence for the pathway: curator inference
